iY75_1357: purine metabolism
Organism: Escherichia coli str. K-12 substr. W3110
1 reaction and 1 gene.

1. Deoxyadenylate kinase (DADK_copy2), EC 2.7.4.11, 2.7.4.13, 2.7.4.3
   ATP + DAMP <=> ADP + DADP  (cytosol)
   Genes: adk [Y7U_RS02440]